Left side:
- (9Z)-octadecenoate [oleate]: CHEBI:30823; formula C18H33O2, charge -1; SMILES CCCCCCCC/C=C\CCCCCCCC(=O)[O-]
- H2O [water]: CHEBI:15377; formula H2O, charge 0; SMILES O
Right side:
- 10-hydroxyoctadecanoate: CHEBI:143089; formula C18H35O3, charge -1; SMILES CCCCCCCCC(O)CCCCCCCCC(=O)[O-]
Reaction SMILES (left to right): CCCCCCCC/C=C\CCCCCCCC(=O)[O-].[H]O[H]>>CCCCCCCCC(O)CCCCCCCCC(=O)[O-]
Status: approved, chemically balanced.

Enzymes curated in Swiss-Prot (4 proteins, 4 organisms):
- Lactiplantibacillus plantarum (Lactobacillus plantarum): cla-hy, Linoleate hydratase (G9MAP1; physiological direction right-to-left; experimental; PMID:24127592, PMID:25476761)
- Lactobacillus acidophilus (strain ATCC 700396 / NCK56 / N2 / NCFM): LBA0649, Fatty acid double-bond hydratase (Q5FL96; physiological direction left-to-right; experimental; PMID:22955678, PMID:23519674)
- Macrococcoides caseolyticum (strain JCSC5402) (Macrococcus caseolyticus): MCCL_0076, Oleate hydratase (B9E972; physiological direction left-to-right; experimental; PMID:22203098)
- Streptococcus pyogenes serotype M49 (strain NZ131): sph, Oleate hydratase (B5XK69; physiological direction left-to-right; experimental; PMID:20145247)

Literature: PMID:25476761, PMID:20145247, PMID:24127592

These participants make up RHEA:75751: (9Z)-octadecenoate + H2O = 10-hydroxyoctadecanoate
General form of 1 reaction(s):
- (R)-10-hydroxyoctadecanoate = (9Z)-octadecenoate + H2O (RHEA:21852)
